Possible Homo sapiens genes, matched automatically to the figure's text: ANGPTL2, S100B, FAP, GDF10, IGF1, SPARC

Caption: Crosstalk between stem cells and myofibers in aging skeletal muscle. SCs exhibit quantitative depletion, attenuated repair capacity for myofiber regeneration and senescence-associated alterations. Moreover, they secrete S100B, which activates the RAGE on myofibers to induce atrophy, while senescent myofibers reciprocally secrete ANGPTL2, which suppresses SC self-renewal and regenerative activity. This bidirectional crosstalk between senescent SCs and myofibers exacerbates NMJ degeneration, forming a vicious cycle that accelerates skeletal muscle aging. Senescent FAPs undergo enhanced fibrogenic/adipogenic differentiation, driving muscle fibrosis and IMAT. Aging impairs FAP paracrine function, reducing the secretion of GDF10, IGF-1, WISP1, Follistatin, and Periostin, leading to myofiber atrophy, compromised myofiber regeneration, delayed macrophage transition, and Schwann cell deterioration. Concurrently, diminished secretion of SPARC and IL-15 by senescent myofibers also promotes FAP adipogenesis. Abbreviations: ANGPTL2, angiopoietin-like protein 2; FAPs, fibro/adipogenic progenitors; GDF10, growth differentiation factor 10; IGF-1, insulin-like growth factor-1; IL, interleukin; IMAT, intramuscular infiltration of adipose tissue; MuRF1, muscle ring finger 1; NMJ, neuromuscular junction; RAGE, receptor for advanced glycation end-products; SC, satellite cell, SPARC, secreted protein acidic and rich in cysteine; WISP1, WNT1-inducible signaling pathway protein 1
Paper: Aging induces sarcopenia by disrupting the crosstalk between the skeletal muscle microenvironment and myofibers. Ning Wang, et al. J Adv Res. 2026 Apr;82(NA). PMC13000950, F1
Pathway figure: Crosstalk between stem cells and myofibers in aging skeletal muscle
